succinyl-CoA synthetase beta subunit
KEGG ortholog K01903
Symbol: sucC
EC: 6.2.1.5

## Reactions catalysed
* ATP + Succinate + CoA <=> ADP + Orthophosphate + Succinyl-CoA (R00405)
* ATP + Itaconate + CoA <=> ADP + Orthophosphate + Itaconyl-CoA (R02404)

## Pathways
* Citrate cycle (TCA cycle) (map00020)
* Propanoate metabolism (map00640)
* C5-Branched dibasic acid metabolism (map00660)
* Carbon fixation pathways in prokaryotes (map00720)
* Metabolic pathways (map01100)
* Biosynthesis of secondary metabolites (map01110)
* Microbial metabolism in diverse environments (map01120)
* Carbon metabolism (map01200)

## Modules
* Citrate cycle (TCA cycle, Krebs cycle) (M00009)
* Citrate cycle, second carbon oxidation, 2-oxoglutarate => oxaloacetate (M00011)
* Reductive citrate cycle (Arnon-Buchanan cycle) (M00173)
* Dicarboxylate-hydroxybutyrate cycle (M00374)
* Incomplete reductive citrate cycle, acetyl-CoA => oxoglutarate (M00620)

## Functional classification
* Enzymes > 6. Ligases > 6.2  Forming carbon-sulfur bonds > 6.2.1  Acid-thiol ligases > 6.2.1.5  succinate---CoA ligase (ADP-forming)

## Genes in model organisms
* Escherichia coli K-12 MG1655: sucC
* Bacillus subtilis subsp. subtilis 168: sucC
* Mycobacterium tuberculosis H37Rv: sucC
* Pseudomonas aeruginosa PAO1: sucC
* Synechocystis sp. PCC 6803: sucC

## Cross-references
* COG: COG0045
* GO: 0004775

## References
* Kapatral V et al. Succinyl coenzyme A synthetase of Pseudomonas aeruginosa with a broad specificity for nucleoside triphosphate (NTP) synthesis modulates specificity for NTP synthesis by the 12-kilodalton form of nucleoside diphosphate kinase. J Bacteriol 182:1333-9 (2000) doi:10.1128/jb.182.5.1333-1339.2000
